Reaction: ATP + Adenylylsulfate <-> ADP + 3'-Phosphoadenylyl sulfate (SABIO-RK)

Arabidopsis thaliana: adenylyl-sulfate kinase (EC 2.7.1.25), APK2 (O49196). Source: Disruption of adenosine-5'-phosphosulfate kinase in Arabidopsis reduces levels of sulfated secondary metabolites (PMID 19304933).
  - Adenylylsulfate + ATP => ADP + 3'-Phosphoadenylyl sulfate; rate law Michaelis-Menten; recombinant; pH 8, 30 °C; concentration(ATP) 0.005 M, concentration(unknown compound) 0.005 mg/ml, concentration(Adenylylsulfate) 5e-07 to 1e-05 M, Km(Adenylylsulfate) 1e-06 M, Vmax 0.0001767 mol s^-1 g^-1
Arabidopsis thaliana: adenylyl-sulfate kinase (EC 2.7.1.25), APK1 (Q43295). Source: Disruption of adenosine-5'-phosphosulfate kinase in Arabidopsis reduces levels of sulfated secondary metabolites (PMID 19304933).
  - Adenylylsulfate + ATP => 3'-Phosphoadenylyl sulfate + ADP; rate law Michaelis-Menten; recombinant; pH 8, 30 °C; concentration(Adenylylsulfate) 5e-07 to 1e-05 M, concentration(unknown compound) 0.005 mg/ml, Km(Adenylylsulfate) 5.3e-06 M, concentration(ATP) 0.005 M, Vmax 0.000335 mol s^-1 g^-1
Arabidopsis thaliana: adenylyl-sulfate kinase (EC 2.7.1.25), APK4 (Q84JF0). Source: Disruption of adenosine-5'-phosphosulfate kinase in Arabidopsis reduces levels of sulfated secondary metabolites (PMID 19304933).
  - Adenylylsulfate + ATP => ADP + 3'-Phosphoadenylyl sulfate; rate law Michaelis-Menten; recombinant; pH 8, 30 °C; concentration(unknown compound) 0.005 mg/ml, Km(Adenylylsulfate) 2.1e-06 M, concentration(ATP) 0.005 M, concentration(Adenylylsulfate) 5e-07 to 1e-05 M, Vmax 0.0002117 mol s^-1 g^-1
Arabidopsis thaliana: adenylyl-sulfate kinase (EC 2.7.1.25), APK3 (Q9SRW7). Source: Disruption of adenosine-5'-phosphosulfate kinase in Arabidopsis reduces levels of sulfated secondary metabolites (PMID 19304933).
  - Adenylylsulfate + ATP => ADP + 3'-Phosphoadenylyl sulfate; rate law Michaelis-Menten; recombinant; pH 8, 30 °C; concentration(Adenylylsulfate) 5e-07 to 1e-05 M, Km(Adenylylsulfate) 7.4e-06 M, concentration(unknown compound) 0.005 mg/ml, Vmax 0.0002067 mol s^-1 g^-1, concentration(ATP) 0.005 M
Homo sapiens: adenylyl-sulfate kinase (EC 2.7.1.25), PAPSS1 (O43252). Source: Human 3`-phosphoadenosine 5`-phosphosulfate synthetase (isoform 1, brain): kinetic properties of the adenosine triphosphate sulfurylase and adenosine 5`-phosphosulfate kinase domains (PMID 15065880).
  - Adenylylsulfate + ATP => ADP + 3'-Phosphoadenylyl sulfate; tissue brain; rate law Michaelis-Menten; recombinant; pH 8, 30 °C; Km(ATP) 0.00014 M, concentration(Adenylylsulfate) 1.5e-05 M, concentration(ATP) 0 to 0.005 M, Vmax 2e-06 mol s^-1 g^-1
  - Adenylylsulfate + ATP => 3'-Phosphoadenylyl sulfate + ADP; tissue brain; rate law Substrate inhibition; recombinant; pH 8, 30 °C; unknown(Adenylylsulfate) 1.5e-05 M, concentration(ATP) 0.005 M, Km(Adenylylsulfate) 4.2e-06 M, Ki(Adenylylsulfate) 4.79e-05 M, Vmax 3.167e-06 mol s^-1 g^-1, concentration(Adenylylsulfate) 0 to 0.00012 M
  - ATP + Adenylylsulfate => 3'-Phosphoadenylyl sulfate + ADP; tissue brain; rate law Random Bi Bi (modified); recombinant; pH 8, 30 °C; concentration(Adenylylsulfate) 0 to 0.00012 M, Km(Adenylylsulfate) 4.2e-06 M, Vmax 3.167e-06 mol s^-1 g^-1, concentration(ATP) 0 to 0.005 M, Kd(ATP) 0.00014 M, Ki(Adenylylsulfate) 4.79e-05 M, Km(ATP) 0.00014 M